PSME3
Type: protein
Organism: Homo sapiens
Identifier: P61289
Protein name: Proteasome activator complex subunit 3

Targets:
- PSME3 up-regulates the activity of 26S Proteasome (complex) by binding. PMID 35932807
- PSME3 destabilizes SIRT7 by binding. PMID 27511885